Organism: Homo sapiens
Source: PhosphoSitePlus regulatory sites

Modified sites with a known effect (1):
- S1180 phosphorylation: GPRSRSRsRDRRRKE | domain RSB_motif | function: intracellular localization | process: transcription, induced | PMID 18559500

Protein: ACIN1 (apoptotic chromatin condensation inducer 1)
Protein type: Apoptosis; RNA splicing; RNA-binding; Spliceosome
UniProt: Q9UKV3
